Dual-function quorum-sensing systems in bacterial pathogens and symbionts
Dual-function quorum-sensing systems in bacterial pathogens and symbionts. Kelsey Barrasso, et al. PLoS Pathog. 2020 Oct;16(10):e1008934. PMC7595309, F2

Various HK receptors in Vibrio species recognize distinct signals produced by the bacterium (sensing “self”) and/or produced by host cells or neighboring bacteria (sensing “other”). The conservation of the HKs varies among species, and this figure indicates the proteins and signals determined in the literature for each species (V.h, Vibrio harveyi; V.c., Vibrio cholerae; V.p., Vibrio parahaemolyticus; V.f., Vibrio fischeri). Signals produced by enzymes (if known) are indicated for each system. In the absence of cognate signals, phosphorylation (P) of LuxU and LuxO leads to production of AphA and low production of LuxR (V.h.)/HapR (V.c.)/OpaR (V.p.)/LitR (V.f.) and expression of biofilm, virulence, and type III secretion genes. In the presence of signals, dephosphorylation of LuxU drives production of LuxR/HapR/OpaR/LitR and expression of bioluminescence, proteases, and type VI secretion genes. The NO/H-NOX/HahK pathway in V.f. inhibits syp gene expression and biofilm formation. The VqmA/DPO pathway inhibits biofilm formation in V.c. AI-2, autoinducer-2; CAI-1, cholera autoinducer-1; CP, cytoplasm; DPO, 3,5-dimethyl-pyrazin-2-ol; HAI-1, harveyi autoinducer-1; HK, histidine kinase; H-NOX, heme nitric oxide/oxygen binding; NO, nitric oxide; PP, periplasm; QS, quorum sensing. Created with BioRender.com.

Automatic matches of the figure's words to Homo sapiens gene names (unchecked): CP, CASR, TDH, SYP
